Disease: Glycogen storage disease type III
KEGG disease H01941
Also called: Cori disease; Forbes disease
Category: Inherited metabolic disorder

Glycogen storage disease type III (GSD-III), also known as Cori disease or Forbes disease, is an autosomal recessive disorder of glycogen metabolism caused by deficient activity of glycogen debranching enzyme AGL. Most GSD-III patients have AGL deficiency in both the liver and muscle (type IIIa), but some have it in the liver but not muscle (type IIIb).

## Genes
  AGL (amylo-alpha-1,6-glucosidase and 4-alpha-glucanotransferase)

## Pathways
  Starch and sucrose metabolism (hsa00500)

## Networks
  Glycogen metabolism (nt06017)

## Parent group
  Glycogen storage disease
  Hepatic glycogen storage disease
  Muscle glycogen storage disease

## Classification
  Human diseases in ICD-11 classification > 05 Endocrine, nutritional or metabolic diseases > Metabolic disorders > Inborn errors of metabolism > 5C51  Inborn errors of carbohydrate metabolism
  Pathway-based classification of diseases > Carbohydrate metabolism > nt06017  Glycogen metabolism

## Cross-references
  ICD-11: 5C51.3
  MeSH: D006010
  OMIM: 232400

## References
  Goldstein JL et al. Molecular analysis of the AGL gene: identification of 25 novel mutations and evidence of genetic heterogeneity in patients with Glycogen Storage Disease Type  III. Genet Med 12:424-30 (2010) doi:10.1097/GIM.0b013e3181d94eaa
